Sva (MGI:MGI:102785)
Organism: Mus musculus
Type: Gene Ontology causal activity model

Annotated activities:
- Sva acts causally upstream of or within cellular response to steroid hormone stimulus (occurs in seminal vesicle) [PMID 11723121]
Other statements:
- Sva (located in extracellular region (part of seminal vesicle)) [PMID 11723121]
- Sva (located in extracellular region) [PMID 11723121]